Automatic matches of the figure's words to Homo sapiens gene names (unchecked): BEST1, ANGPT2, VPS51, ANGPT1, TM7SF2

Caption: Hypothesized mechanisms and potential treatment targets of RAAS-mediated cardiovascular disease in HIV. Potential mediators of RAAS dysfunction may include direct viral effects, antiretroviral therapy effects, or the adipose depot. Increased RAAS activation activates the mineralocorticoid receptor, which may potentiate metabolic dysregulation, increased inflammation, and immune activation. Adverse cardiovascular sequalae of metabolic disease and inflammation may include coronary microvascular and myocardial dysfunction. US Food and Drug Administration–approved medications acting along the RAAS pathway, such as ACEi, ARB, and mineralocorticoid receptor blockers, are physiologically based treatment targets, which may be useful for CVD risk reduction based on strong data that RAAS blockade may reduce BP, decrease inflammation, and improve metabolic indices in PWH.
Paper: Coronary Vasculature and Myocardial Structure in HIV: Physiologic Insights From the Renin–Angiotensin–Aldosterone System. Suman Srinivasa, et al. J Clin Endocrinol Metab. 2021 Dec;106(12):3398-3412. PMC8864747, F4
Pathway figure: Coronary Vasculature and Myocardial Structure in HIV: Physiologic Insights From the Renin–Angiotensin–Aldosterone System
